Organism: Homo sapiens

Regulation collected from pathway and interaction resources:
FOXP3 (Forkhead box protein P3) regulates transcription of [this gene product] [HTRIdb; PMID 20554955]
HIF1A (Hypoxia-inducible factor 1-alpha) induces transcription of [this gene product] [DoRothEA-A, HTRIdb, JASPAR, KEGG, PAZAR, DoRothEA confidence A; PMID 19828020]
Small molecules without a cited paper, each acts on [this gene product]: 24821094, 2733335, 5328940, 71226662 [CancerDrugsDB]
Binding partners, no direction known: ANXA11 [HPRD, SPIKE; PMID 16169070]; BMERB1 [HPRD, SPIKE; PMID 16169070, 17145710]; C6orf47 [HPRD, SPIKE; PMID 16169070]; ENO1 [HINT, IntAct; PMID 33961781, 35271311]; ENSA [HPRD, SPIKE; PMID 16169070]; HABP4 [HPRD, SPIKE; PMID 16169070]; HK1 [HPRD, SPIKE; PMID 16169070]; HSF1 [HPRD, SPIKE; PMID 16169070]; IL17B [HPRD, InnateDB, SPIKE; PMID 16169070]; MAP4 [HPRD, SPIKE; PMID 16169070]; NAT9 [HPRD, SPIKE; PMID 16169070]; NDUFS7 [HPRD, SPIKE; PMID 16169070]; SIGIRR [HPRD, SPIKE; PMID 16169070, 17145710]; SNUPN [HPRD, SPIKE; PMID 16169070]; ST3GAL2 [HPRD, SPIKE; PMID 16169070]; TUBA4A [HPRD, SPIKE; PMID 16169070]; UBE2C [HPRD, SPIKE; PMID 16169070]

Intercellular roles and location: ecm, extracellular, intracellular, plasma membrane
NetPath pathways: T Cell Receptor (TCR)

Target: ENO2
Identifier: P09104
Protein name: Gamma-enolase